Caption: Adenosine/L-arginine/nitric oxide (ALANO) signalling pathway in gestational diabetes mellitus. Human umbilical vein (macrovasculature) and placental microvascular endothelial cells exhibit increased (solid light-blue arrows) L-arginine transport via the cationic amino acid transporters 1 (hCAT-1) but reduced (segmented light-blue arrows) adenosine uptake via the equilibrative nucleoside transporter 1 (hENT1). The latter phenomenon leads to accumulation (white up arrow) of adenosine in the extracellular space, which then stimulates A2A adenosine receptors to activate (dotted light-blue arrows) maximal transport capacity of hCAT-1 and maximal metabolic capacity of endothelial nitric oxide synthase (eNOS) leading to supraphysiological levels of nitric oxide (NO) and L-citrulline. The gas NO activates hC/element-binding protein (CBP) homologous protein 10-C/EBPα transcription factor complex (CHOP) leading to repression of SLC29A1 gene expression resulting in reduced hENT1 protein synthesis and abundance at the plasma membrane. On the other hand, NO activates the transcription factor-specific protein 1 (Sp1) and nuclear factor κB (NFκB) leading to increase transcription of SLC7A1 and NOS3 genes, respectively. This phenomenon results in higher abundance of hCAT-1 and eNOS protein increasing L-arginine transport and NO synthesis. From data in [, , , , , ].
Paper: Fetoplacental Vascular Endothelial Dysfunction as an Early Phenomenon in the Programming of Human Adult Diseases in Subjects Born from Gestational Diabetes Mellitus or Obesity in Pregnancy. Andrea Leiva, et al. Exp Diabetes Res. 2011;2011:349286. PMC3226353, F3
Pathway figure: Adenosine/L-arginine/nitric oxide (ALANO) signalling pathway in gestational diabetes mellitus
